Pathway figure: Rewiring cellular networks by members of the Flaviviridae family
Paper: Rewiring cellular networks by members of the Flaviviridae family. Christopher J. Neufeldt, et al. Nat Rev Microbiol. 2018;16(3):125-142. PMC7097628, F3
Candidate Homo sapiens genes, from OCR of the figure and alias matching: STAT3, STAT1, STAT2, ATG12, ATG16L1, ATF6, EIF2A, XBP1, ATF4, HMGCR, FASN, DDX3X, PI4KA, OSBP
Candidate Mus musculus genes, from OCR of the figure and alias matching: Stat3, Stat1, Stat2, Atg12, Atg16l1, Atf6, bd, Eif2a, Xbp1, Atf4, Hmgcr, Fasn, Ddx3x, Pi4ka, Osbp

Caption: A | Expression of the viral proteins during hepatitis C virus (HCV) and dengue virus (DENV) infection recruits immunoglobulin heavy chain-binding protein (BiP), resulting in depletion of BiP from the endoplasmic reticulum (ER)-stress sensors cyclic AMP-dependent transcription factor ATF6-α (ATF6), serine/threonine-protein kinase/endoribonuclease IRE1 and eukaryotic translation initiation factor 2-α kinase 3 (PERK). Aa | These BiP-less sensors become activated to induce the unfolded protein response (UPR) pathway. HCV and DENV have developed strategies to manipulate UPR pathways to promote virus replication (see main text for details). B | Manipulation of the cellular degradation pathways. Ba | HCV, DENV and Zika virus (ZIKV) infection induce proteasome-mediated degradation of innate signalling proteins to dampen the antiviral immune response. Bb | Viral infection triggers autophagy and alters the autophagy flux. Bc | For instance, established DENV infection suppresses the autophagic flux, blocking the fusion between autophagosomes and lysosomes. Bd | HCV non-structural proten 4B (NS4B) interacts with autophagy protein 5 (ATG5) and recruits the autophagosome membrane elongation complex (ATG5–ATG12–ATG16L1) to the membranous web, contributing to its formation. Be | In addition to general autophagy, selective autophagic pathways are hijacked during Flaviviridae infection (see main text for details). C | Subversion of lipid homeostasis. Ca | DENV serine protease NS3 recruits fatty acid synthase (FASN) to replication compartments to stimulate lipid biosynthesis. De novo synthesized fatty acids are incorporated into replication organelles (ROs). 3-Hydroxy-3-methylglutaryl-CoA reductase (HMGCR) is recruited to DENV ROs, where it colocalizes with NS4A. Inactivation of the protein kinase 5′-AMP-activated protein kinase (AMPK) during DENV infection enhances HMGCR enzymatic activity, which results in higher cholesterol levels within ROs. Cb | During HCV infection, both viral proteins and regulatory elements within the 3′ UTR of the viral genome activate the transcription of lipogenic genes through sterol regulatory element-binding protein (SREBP)-mediated pathways (see main text for details). Cc | HCV NS5A and NS5B recruit and stimulate phosphatidylinositol 4-kinase-α (PI4KA) activity, thus increasing the local concentration of phosphatidylinositol-4- phosphate (PtdIns4P). Lipid transfer proteins such as oxysterol-binding protein 1 (OSBP) bind to PtdIns4P-rich membranes and release cholesterol in exchange for PtdIns4P. ATF4, cyclic AMP-dependent transcription factor ATF-4; ATG12, ubiquitin-like protein ATG12; ATG16L1, autophagy-related protein 16-like 1; CBP, CREB-binding protein; DDX3X, ATP-dependent RNA helicase DDX3X; eIF2α, eukaryotic translation initiation factor 2 subunit 1; ERAD, ER-associated degradation; FAM134B, reticulophagy regulator 1; IKKα, inhibitor of nuclear factor-κB kinase subunit-α; LC3, microtubule-associated proteins 1A/1B light chain 3B (also known as MAP1LC3B); p300, histone acetyltransferase p300; STAT1, signal transducer and activator of transcription 1; STAT2, signal transducer and activator of transcription 2; STAT3, signal transducer and activator of transcription 3; XBP1, X-box-binding protein 1.
